Pyridoxal 5'-phosphate salvage in Cronobacter sakazakii (strain ATCC BAA-894) (Enterobacter sakazakii)

Class: Cofactor metabolism

Sub-pathway: pyridoxal 5'-phosphate from pyridoxamine 5'-phosphate
Step 1 of 1: Pyridoxine/pyridoxamine 5'-phosphate oxidase, gene pdxH (ESA_01997), UniProt A7MMK2, EC 1.4.3.5
  pyridoxamine 5'-phosphate + O2 + H2O = pyridoxal 5'-phosphate + H2O2 + NH4(+) [RHEA:15817]
  pyridoxine 5'-phosphate + O2 = pyridoxal 5'-phosphate + H2O2 [RHEA:15149]
  Cofactors: FMN
  Evidence for the pathway: by sequence model

Sub-pathway: pyridoxal 5'-phosphate from pyridoxine 5'-phosphate
Step 1 of 1: Pyridoxine/pyridoxamine 5'-phosphate oxidase, gene pdxH (ESA_01997), UniProt A7MMK2, EC 1.4.3.5
  pyridoxamine 5'-phosphate + O2 + H2O = pyridoxal 5'-phosphate + H2O2 + NH4(+) [RHEA:15817]
  pyridoxine 5'-phosphate + O2 = pyridoxal 5'-phosphate + H2O2 [RHEA:15149]
  Cofactors: FMN
  Function: Catalyzes the oxidation of either pyridoxine 5'-phosphate (PNP) or pyridoxamine 5'-phosphate (PMP) into pyridoxal 5'-phosphate (PLP).
  Evidence for the pathway: by sequence model
